Ketorolac
Ovis aries, Comparative Toxicogenomics Database, MeSH D020910

Ketorolac binds to protein:
- PTGS2 (PMID 22091869)

Interactions in context:
- Ibuprofen inhibits the reaction [Ketorolac binds to PTGS2 protein] (PMID 22091869)
- Ketorolac inhibits the reaction [Ibuprofen binds to PTGS2 protein] (PMID 22091869)
